Relations of Homo sapiens ATP6V0E2-AS1 in Comparative Toxicogenomics Database, through Pathway Commons

ATP6V0E2-AS1 is affected by all-trans-retinoic acid [PMID 23724009]; aristolochic acid A [PMID 33212167]; atrazine [PMID 22378314]; cadmium dichloride [PMID 26472689]; cyclosporin A [PMID 27989131]; leflunomide [PMID 28988120]; propofol [PMID 35238236]; sunitinib [PMID 31533062]; tunicamycin [PMID 29453283]; valproic acid [PMID 25979313].